One subsystem of Published model iRS1563, a genome-scale metabolic model of Zea mays: 2 reactions and 2 genes.
The model file names no subsystems; reactions are grouped by the subsystem or pathway that their identifiers have in BiGG, VMH, KEGG or MetaCyc, so a group may be only a fragment of its pathway.

1. propanoyl-CoA:glyoxylate C-propanoyltransferase (thioester-hydrolysing, 2-carboxyethyl-forming); 2-hydroxyglutarate glyoxylate-lyase (CoA-propanoylating)
   CoA + 2-Hydroxyglutarate <-> H2O + Glyoxylate + Propanoyl-CoA  (cytoplasm)
   Genes: LOC100273486

2. Itaconate:CoA ligase (ADP-forming)
   ATP + CoA + Itaconate <-> ADP + Orthophosphate + H+ + Itaconyl-CoA  (cytoplasm)
   Genes: LOC100381522

Genes: LOC100273486, LOC100381522

Subsystem: C5-Branched dibasic acid metabolism